Post-Translational Modification of HMGB1 Disulfide Bonds in Stimulating and Inhibiting Inflammation
Post-Translational Modification of HMGB1 Disulfide Bonds in Stimulating and Inhibiting Inflammation. Ulf Andersson, et al. Cells. 2021 Dec;10(12):3323. PMC8699546, F6

An anti-inflammatory HMGB1-dependent pathway. A trimolecular complex formed by HMGB1, CD24, and Siglec-10 generates intracellular cell signaling that turns off NF-κΒ-dependent inflammatory processes.

Text mining of the figure suggests these Homo sapiens genes: HMGB1, TIRAP, MYD88, TLR4, CD24
